# GmuR regulon

Organism: Bacillus pumilus SAFR-032
Source: RegPrecise 3
Regulator type: Transcription factor
Regulation mode: repressor
Size: 5 genes in 1 operons
Method: comparative genomics reconstruction; positions are relative to the first gene's start codon

Regulated operons:
- gmuB-gmuA-gmuC-gmuD-gmuR. Site: TAAATGTCTAGACATTTA at -78 (score 6.9). Genes: gmuB (BPUM_2121): Glucomannan-related PTS system, IIB component (EC 2.7.1.69); gmuA (BPUM_2120): Glucomannan-related PTS system, IIA component (EC 2.7.1.69); gmuC (BPUM_2119): Glucomannan-related PTS system, IIC component (EC 2.7.1.69); gmuD (BPUM_2118): 6-phospho-beta-glucosidase; gmuR (BPUM_2117): Transcriptional regulator of glucomannan utilization, GntR family.

Biological process: Glucomannan utilization
Regulator family: GntR/Others
Regulator locus tag: BPUM_2117
Regulog: GmuR - Bacillales
